decabromobiphenyl ether
Rodentia, Comparative Toxicogenomics Database, MeSH C010902

Effects on cell and tissue processes:
- NG-Nitroarginine Methyl Ester inhibits the reaction [decabromobiphenyl ether results in increased positive regulation of nitric oxide biosynthetic process], in Hippocampus, Neurons (PMID 29151189)
